Chloride intracellular channels
Organism: Homo sapiens
Source: HGNC, mainclass

Members (6):
CLIC1, CLIC2, CLIC3, CLIC4, CLIC5, CLIC6